The Hippo-Salvador signaling pathway regulates renal tubulointerstitial fibrosis.
The Hippo-Salvador signaling pathway regulates renal tubulointerstitial fibrosis. Eunjeong Seo, et al. Sci Rep. 2016;6:31931. PMC4994041, F7

YAP1/TAZ activation in Sav1-depleted cells induces TGF-β and TβRII mRNA expression, thereby synergistically enhancing responsiveness to TGF-β. This mechanism promotes TGF-β-induced EMT-like phenotypic changes and contributes to progressive renal TIF. Sav1 depletion also enhances Wnt/β-catenin activation, which exacerbates TIF.

Automatic matches of the figure's words to Homo sapiens gene names (unchecked): YAP1, SAV1, CTNNB1
Automatic matches of the figure's words to Mus musculus gene names (unchecked): Yap1, Sav1, Ctnnb1
